# Adenosine Drug Metabolism Action Pathway (SMP0143085, PW144753)

Organism: Homo sapiens
Category: Drug Action

## Compounds and other labels in the diagram
Adenosine